Decoding the Role of Familial Parkinson’s Disease-Related Genes in DNA Damage and Repair
Decoding the Role of Familial Parkinson’s Disease-Related Genes in DNA Damage and Repair. Yao-Lin Li, et al. Aging Dis. 2022 Oct 1;13(5):1405-1412. PMC9466978, F1

The possible role of common familial Parkinson’s Disease-related mutations in DNA damage repair. α-synuclein (α-syn), Parkinsonism associated protein deglycase (DJ-1), and Parkin can translocate into the nucleus under stress conditions. α-syn can interact directly with histones and DNA. Abnormal forms of α-syn in the nucleus, such as overexpressed, oxidized, and misfolded α-syn can cause DNA damage. a-syn has also been reported to be involved in the repair of DNA double-strand breaks (DSBs) via non-homologous end joining (NHEJ) pathway. Parkin is reported to be involved in DNA excision repair caused by ultraviolet rays (UV) and oxidative stress. In addition, Parkin is found to be involved in translesion DNA synthesis (TLS) that bypasses lesion damage when the progression of the replication fork is blocked. DJ-1 is also assumed to be involved in the NHEJ pathway to repair DNA DSBs by a study. Mutations that cause abnormally increased activity of leucine-rich repeat kinase 2 (LRRK2) kinase can cause damage to mitochondrial DNA. LRRK2 inhibitors hinder the homologous recombination (HR) pathway indicating its potential role in DNA repair. Mitochondrial damage can cause DNA DSBs in the nucleus via the phosphatase and tensin homolog-induced kinase (PINK1)/Parkin/breast cancer susceptibility gene 1 (BRCA1) axis.

Text mining of the figure suggests these Homo sapiens genes: SSB, LRRK2, BRCA1, PINK1
